TUBA1A (tubulin, alpha 1a)
Bos taurus, PhosphoSitePlus regulatory sites

Protein type: Cytoskeletal; Motility/polarity/chemotaxis
UniProt: P81947

Modified sites with a known effect (2):
- K40 acetylation: DGQMPSDkTIGGGDD | domain Tubulin | function: molecular association, regulation; acetylation; protein conformation | process: cytoskeletal reorganization | PMID 19118000; 23110214
- Y103 phosphorylation: KEDAANNyARGHYTI | domain Tubulin | process: cytoskeletal reorganization | PMID 19631231
